IGF-1 receptor, insulin receptor and hybrid receptor
GH/IGF-1 Abnormalities and Muscle Impairment: From Basic Research to Clinical Practice. Betina Biagetti, et al. Int J Mol Sci. 2021 Jan;22(1):415. PMC7795003, F2

IGF-1 receptor, insulin receptor and hybrid receptor. The insulin receptor (IS-R), the insulin-like growth factor receptor type I (IGF-1-R) and the hybrid receptor belong to the family of receptor tyrosine kinases. The figure shows a certain degree of functional overlap. After binding ligands, the receptors stimulate the phosphorylation of tyrosine residues, which then induces phosphorylation of the Insulin Receptor Substrate (IRS) and SHC, which dock proteins for activating the phosphatidylinositol 3-kinase (PI3K-Akt) pathway or the Ras/MAPK pathway, respectively. The PI3K-Akt pathway is predominantly involved in metabolic actions (glucose uptake, insulin sensitivity) and cell proliferation, whereas the RAS/MAPK pathway, is primarily involved in mitogenic effects (proliferation, growth). The number of receptors alone is not the only determining factor in IGF-1 function. In this regard, the assembly and intracellular machinery disposition are also involved.

Possible Homo sapiens genes, matched automatically to the figure's text: IGF1, IGF1R, MTOR
